CYP46A1 (Homo sapiens): relations recorded in Recon X
These relations were computed from reaction records, so a cited paper may support only one of the underlying steps.

CYP46A1 catalyses a step that follows the step catalysed by DHCR24 [PMID 6833883, 10377398, 11519011, 11969205, 14640697, 17015489 and 6 more]; DHCR7 [PMID 9465114, 10377398, 11969205, 14404284, 14640697, 15670717 and 3 more]; STS [PMID 1606923, 10049998].
CYP46A1 catalyses a step that precedes the step catalysed by CYP39A1 [PMID 10377398, 10748047, 11969205, 14640697].
CYP46A1 controls consumption of cholesterol [PMID 10377398, 11969205, 14640697, 19286353].
CYP46A1 controls production of (24S)-24-hydroxycholesterol [PMID 10377398, 11969205, 14640697, 19286353].